Reaction: O2 + 2-Oxoglutarate + Procollagen L-proline <-> CO2 + Succinate + Procollagen trans-4-hydroxy-L-proline (SABIO-RK)

Gallus gallus: gibberellin-44 dioxygenase (EC 1.14.11.12), P4HA1 (P16924), P4HA2 (Q5ZLK5). Source: The 2-oxoglutarate binding site of prolyl 4-hydroxylase. Identification of distinct subsites and evidence for 2-oxoglutarate decarboxylation in a ligand reaction at the enzyme-bound ferrous ion (PMID 6321169).
  - 2-Oxoglutarate + O2 + Procollagen L-proline => CO2 + Succinate + Procollagen trans-4-hydroxy-L-proline; tissue embryo; cofactor L-Ascorbate, Fe2+; rate law Michaelis-Menten; pH 7.8, 37 °C; Km(2-Oxoglutarate) 2e-06 to 3e-06 M, concentration(unknown compound) 5e-05 to 0.0002 mg/ml, concentration(L-Ascorbate) 0.001 M, concentration(2-Oxoglutarate) 2.5e-06 to 8e-05 M, concentration(Fe2+) 5e-05 M